Pathway: tetrahydrofolate interconversion
Organism: Mycoplasmoides pneumoniae (strain ATCC 29342 / M129 / Subtype 1) (Mycoplasma pneumoniae)

Class: One-carbon metabolism

Member: Bifunctional protein FolD, gene folD (MPN_017), UniProt P75096, EC 1.5.1.5, 3.5.4.9
  (6R)-5,10-methylene-5,6,7,8-tetrahydrofolate + NADP(+) = (6R)-5,10-methenyltetrahydrofolate + NADPH [RHEA:22812]
  (6R)-5,10-methenyltetrahydrofolate + H2O = (6R)-10-formyltetrahydrofolate + H(+) [RHEA:23700]
  Function: Catalyzes the oxidation of 5,10-methylenetetrahydrofolate to 5,10-methenyltetrahydrofolate and then the hydrolysis of 5,10-methenyltetrahydrofolate to 10-formyltetrahydrofolate.
  Evidence for the pathway: by sequence model
Member: Serine hydroxymethyltransferase, gene glyA (MPN_576), UniProt P78011, EC 2.1.2.1
  (6R)-5,10-methylene-5,6,7,8-tetrahydrofolate + glycine + H2O = (6S)-5,6,7,8-tetrahydrofolate + L-serine [RHEA:15481]
  Cofactors: pyridoxal 5'-phosphate
  Location: Cytoplasm
  Evidence for the pathway: by sequence model
